Caption: Biosynthesis of Annullatins D and F: (a) Annullatin biosynthetic gene cluster in P. roqueforti. The functions of anuD, anuI, and anuG remain unknown. The anuK gene, encoding a hypothetical transcription factor, is discussed below; (b) Proposed biosynthetic pathway for Annullatins D and F in P. roqueforti. Hypothetical intermediates are indicated between parentheses. Shunt pathways observed in Aspergillus nidulans are included within red boxes. Adapted from [].
Paper: Secondary Metabolites Produced by the Blue-Cheese Ripening Mold Penicillium roqueforti; Biosynthesis and Regulation Mechanisms. Renato Chávez, et al. J Fungi (Basel). 2023 Apr;9(4):459. PMC10144355, F7
Pathway figure: Secondary Metabolites Produced by the Blue-Cheese Ripening Mold Penicillium roqueforti; Biosynthesis and Regulation Mechanisms
